Curated chemical-gene interactions, Comparative Toxicogenomics Database
Organism: Phalacrocorax carbo

The compound results in increased expression of mRNA:
- CYP1A4, CYP1A5 (PMID 16679348)

Compound: 2,3',4,4',5-pentachlorobiphenyl (MeSH C070055)
